Caption: Model of a prophenoloxidase activation pathway in M. sexta hemolymph.
Paper: Manduca sexta Hemolymph Proteinase 21 Activates Prophenoloxidase-activating Proteinase 3 in an Insect Innate Immune Response Proteinase Cascade. Maureen J. Gorman, et al. J Biol Chem. ;282(16):11742-11749. PMC2042106, F7
Pathway figure: Model of a prophenoloxidase activation pathway in M
